Skeletal interoception in the aberrant subchondral bone remodeling of OA
Skeletal interoception in osteoarthritis. Dinglong Yang, et al. Bone Res. 2024;12(NA). PMC10985098, F3

Skeletal interoception in the aberrant subchondral bone remodeling of OA. Mechanical load stimulates OB-derived PGE2 production in the subchondral bone. The elevated PGE2 levels acting on EP4 receptors of sensory nerves transmits interoceptive signals to the VMH, leading to the activation of CREB signaling pathway. The activation of CREB signaling downregulated the descending sympathetic tone, leading to the commitment of MSCs to an osteoblastic lineage and promoting osteogenesis. The downregulated SNS promotes OB proliferation and differentiation via β2-AR, suppresses OC proliferation via α2-AR, and inhibits bone resorption through the α2-AR on OBs and decreased RANKL expression. Moreover, decreased NE binding with β2-AR on osteocytes inhibits NPY production, the decreased NPY locally promotes OB proliferation as well. The skeletal interoceptive signaling induces the expression of hypothalamic SMILE. The SMILE forms a transcriptional heterodimer with phosphorylated CREB on Npy promoters to suppress NPY expression. The downregulated hypothalamic NPY stimulates the lipolysis of adipose tissue to supply energy for osteoblastic bone formation. OB osteoblast, PGE2 prostaglandin E2, EP prostaglandin E, VMH ventromedial nucleus of hypothalamus, cAMP cyclic adenosine monophosphate, CREB cAMP response element-binding protein, MSC mesenchymal stem cell, SNS sympathetic nervous system, AR adrenergic receptor, RANKL receptor activator of nuclear factor κB ligand, NE norepinephrine, NPY neuropeptide Y, SMILE small heterodimer partner-interacting leucine zipper protein

Candidate Homo sapiens genes, from OCR of the figure and alias matching: NPY, ARC, AGRP, MSC
